L-arginine degradation via ADI pathway in Rhodococcus jostii (strain RHA1)

Class: Amino-acid degradation

Sub-pathway: carbamoyl phosphate from L-arginine
Step 1 of 2: Arginine deiminase, gene arcA (RHA1_ro05654), UniProt Q0S4V3, EC 3.5.3.6
  L-arginine + H2O = L-citrulline + NH4(+) [RHEA:19597]
  Location: Cytoplasm
  Evidence for the pathway: by sequence model
